Pathway: glycogen biosynthesis
Organism: Haemophilus influenzae (strain PittEE)

Class: Glycan biosynthesis

Member: Glycogen synthase, gene glgA (CGSHiEE_04330), UniProt A5UBW8, EC 2.4.1.21
  [(1->4)-alpha-D-glucosyl](n) + ADP-alpha-D-glucose = [(1->4)-alpha-D-glucosyl](n+1) + ADP + H(+) [RHEA:18189]
  Evidence for the pathway: by sequence model
